Reactions with no subsystem in Pseudomonas putida KT2440
Subsystem of iJN746, a genome-scale metabolic model of Pseudomonas putida KT2440. It holds 12 reactions and 17 genes.

reaction | equation | compartment | EC | gene rule | PMID
2-Oxogluterate dehydrogenase | 2-Oxoglutarate + CoA + NAD+ -> CO2 + NADH + Succinyl-CoA | cytosol | 1.2.1.52, 2.3.1.61, 1.8.1.4, 1.2.4.2 | sucA and kgdB and lpdG | -
L-carnitine transport via diffusion (extracellular to periplasm) | L-Carnitine [extracellular space] <-> L-Carnitine [periplasm] | several | - | - | -
HCO3 equilibration reaction | CO2 + H2O <-> H+ + Bicarbonate | cytosol | 4.2.1.1 | - | -
Carboxylic acid dissociation | H+ + Bicarbonate <-> Carbonic acid | cytosol | - | - | -
Nicotinate-nucleotide dimethylbenzimidazole phosphoribosyltransferase | 5,6-Dimethylbenzimidazole + Nicotinate D-ribonucleotide -> N1-(5-Phospho-alpha-D-ribosyl)-5,6-dimethylbenzimidazole + H+ + Nicotinate | cytosol | 2.4.2.21 | cobT | -
Phosphomethylpyrimidine kinase | 4-Amino-2-methyl-5-phosphomethylpyrimidine + ATP -> 2-Methyl-4-amino-5-hydroxymethylpyrimidine diphosphate + ADP | cytosol | 2.7.4.7 | thiD | -
Succinate dehydrogenase | FAD + Succinate <-> FADH2 + Fumarate | cytosol | 1.3.5.1 | sdhA and sdhB and sdhD and sdhC | -
Succinate dehydrogenase (irreversible) | Ubiquinone-8 + Succinate -> Fumarate + Ubiquinol-8 | cytosol | - | sdhA and sdhB and sdhD and sdhC | -
Alcohol dehydrogenase  reverse rxn  acetaldehyde   ethanol | Acetaldehyde + H+ + NADH -> Ethanol + NAD+ | cytosol | 1.1.1.71, 1.1.1.1 | PP_3839 | -
ALCDkt | Ethanol + Pyrroloquinoline-quinone -> Acetaldehyde + Reduced pyrroloquinoline-quinone | cytosol | 1.1.99.8, 1.1.1.1 | qedH | -
Aldehyde dehydrogenase (acetaldehyde, NAD) | Acetaldehyde + H2O + NAD+ -> Acetate + 2 H+ + NADH | cytosol | 1.2.1.3, 1.2.1.5 | PP_5258 or PP_0545 or PP_2680 or PP_3463 or PP_2589 or PP_2694 | -
Aldehyde dehydrogenase (acetaldehyde, NAD) | Acetaldehyde + H2O + NAD+ <-> Acetate + 2 H+ + NADH | cytosol | 1.2.1.3, 1.2.1.5 | PP_0545 | -

Genes: sucA, kgdB, lpdG, PP_3839, qedH, PP_5258, PP_0545, PP_2680, PP_3463, PP_2589, PP_2694, cobT, thiD, sdhA, sdhB, sdhD, sdhC